Organism: Homo sapiens
Source: CellChatDB v2

Ligand -> receptor pairs (+ joins subunits):
- PNMT+SLC18A1 -> ADRA1A (non-protein signaling; PMID 32514148)
- PNMT+SLC18A2 -> ADRA1A (non-protein signaling; PMID 32514148)
- PNMT+SLC18A1 -> ADRA1B (non-protein signaling)
- PNMT+SLC18A2 -> ADRA1B (non-protein signaling)
- PNMT+SLC18A1 -> ADRA1D (non-protein signaling)
- PNMT+SLC18A2 -> ADRA1D (non-protein signaling)
- PNMT+SLC18A1 -> ADRA2A (non-protein signaling)
- PNMT+SLC18A2 -> ADRA2A (non-protein signaling)
- PNMT+SLC18A1 -> ADRA2B (non-protein signaling)
- PNMT+SLC18A2 -> ADRA2B (non-protein signaling)
- PNMT+SLC18A1 -> ADRA2C (non-protein signaling)
- PNMT+SLC18A2 -> ADRA2C (non-protein signaling)
- PNMT+SLC18A1 -> ADRB1 (non-protein signaling)
- PNMT+SLC18A2 -> ADRB1 (non-protein signaling)
- PNMT+SLC18A1 -> ADRB2 (non-protein signaling)
- PNMT+SLC18A2 -> ADRB2 (non-protein signaling)
- PNMT+SLC18A1 -> ADRB3 (non-protein signaling)
- PNMT+SLC18A2 -> ADRB3 (non-protein signaling)

Ligand-side genes: PNMT (Phenylethanolamine N-methyltransferase); SLC18A1 (Chromaffin granule amine transporter); SLC18A2 (Synaptic vesicular amine transporter)
Receptor genes: ADRA1A (Alpha-1A adrenergic receptor); ADRA1B (Alpha-1B adrenergic receptor); ADRA1D (Alpha-1D adrenergic receptor); ADRA2A (Alpha-2A adrenergic receptor); ADRA2B (Alpha-2B adrenergic receptor); ADRA2C (Alpha-2C adrenergic receptor); ADRB1 (Beta-1 adrenergic receptor); ADRB2 (Beta-2 adrenergic receptor); ADRB3 (Beta-3 adrenergic receptor)

Signalling family: Adrenaline signalling